Target: PHF23
Organism: Homo sapiens
Identifier: Q9BUL5
Protein name: PHD finger protein 23

Regulation collected from pathway and interaction resources:
- ATM (Serine-protein kinase ATM) acts on PHF23 [SPIKE; PMID 17525332]
- Binding partners, no direction known: LRSAM1 [HINT, HPRD, Lit-BM-17, SPIKE; PMID 25484098, 16169070, 17145710]; PRSS23 [HPRD, SPIKE; PMID 16169070, 17145710]

Intercellular roles and location: intracellular